FASN: pathway-derived functional interactions
Reactome functional interaction network. Organism: Homo sapiens.

FASN is acted on by [catalysis] AASDHPPT, OLAH.
FASN is acted on by [expression control] SREBF1, SREBF2.